MNXR111635: isopentenyladenosine-5'-diphosphate,NADPH---hemoprotein reductase:oxygen oxidoreductase (trans-zeatin-riboside-diphosphate-forming)

Reaction: N(6)-(dimethylallyl)adenosine 5'-diphosphate + [Reduced NADPH---hemoprotein reductase] + O2 = 9-ribosyl-trans-zeatin 5'-diphosphate + [Oxidized NADPH---hemoprotein reductase] + H2O
Not balanced or not checked.
Compounds:
- N(6)-(dimethylallyl)adenosine 5'-diphosphate (MNXM2845; chebi:73533), C15H20N5O10P2, charge -3, SMILES CC(C)=CCNC1=NC=NC2=C1N=CN2[C@@H]1O[C@H](COP(=O)([O-])OP(=O)([O-])[O-])[C@@H](O)[C@H]1O
- [Reduced NADPH---hemoprotein reductase] (MNXM728239; keggC:C03024)
- O2 (MNXM735438; chebi:15379), O2, charge 0, SMILES O=O
- 9-ribosyl-trans-zeatin 5'-diphosphate (MNXM3721; chebi:87950), C15H20N5O11P2, charge -3, SMILES C/C(=C\CNC1=NC=NC2=C1N=CN2[C@@H]1O[C@H](COP(=O)([O-])OP(=O)([O-])[O-])[C@@H](O)[C@H]1O)CO
- [Oxidized NADPH---hemoprotein reductase] (MNXM729103; keggC:C03161)
- H2O (WATER; mnx:WATER), H2O, charge 0, SMILES [H]O[H]

The same reaction in each source database:
- KEGG R08054 (isopentenyladenosine-5'-diphosphate,NADPH---hemoprotein reductase:oxygen oxidoreductase (trans-zeatin-riboside-diphosphate-forming)): Isopentenyladenosine-5'-diphosphate + [Reduced NADPH---hemoprotein reductase] + Oxygen <=> trans-Zeatin riboside diphosphate + [Oxidized NADPH---hemoprotein reductase] + H2O
